azo rubin S
Danio rerio, Comparative Toxicogenomics Database, MeSH C006671

Interactions in context:
- [azo rubin S co-treated with bisphenol A] results in increased expression of BAXA mRNA (PMID 38992409)
- [azo rubin S co-treated with bisphenol A] results in decreased expression of BCL2A mRNA (PMID 38992409)
- [azo rubin S co-treated with bisphenol A] results in decreased activity of CAT protein (PMID 38992409)
- [azo rubin S co-treated with bisphenol A] results in decreased expression of HMOX1A mRNA (PMID 38992409)
- [azo rubin S co-treated with bisphenol A] results in decreased expression of IL10 mRNA (PMID 38992409)
- [azo rubin S co-treated with bisphenol A] results in decreased expression of IL12A mRNA (PMID 38992409)
- [azo rubin S co-treated with bisphenol A] results in increased expression of IL1B mRNA (PMID 38992409)
- [azo rubin S co-treated with bisphenol A] results in decreased expression of NFE2L2A mRNA (PMID 38992409)
- [azo rubin S co-treated with bisphenol A] results in increased expression of NFKB2 mRNA (PMID 38992409)
- [azo rubin S co-treated with bisphenol A] results in decreased expression of NQO1 mRNA (PMID 38992409)
- [azo rubin S co-treated with bisphenol A] results in decreased expression of TGFB1A mRNA (PMID 38992409)
- [azo rubin S co-treated with bisphenol A] results in increased expression of TNFA mRNA (PMID 38992409)
- [azo rubin S co-treated with bisphenol A] results in increased expression of TP53 mRNA (PMID 38992409)

Effects on cell and tissue processes:
- azo rubin S affects amine metabolic process, in Embryo, Nonmammalian (PMID 35146542)
- [azo rubin S affects amine metabolic process] which results in decreased abundance of triethylamine, in Embryo, Nonmammalian (PMID 35146542)
- [azo rubin S affects amine metabolic process] which results in increased abundance of 6-hydroxy-4-sphingenine, in Embryo, Nonmammalian (PMID 35146542)
- [azo rubin S affects amine metabolic process] which results in increased abundance of Betaine, in Embryo, Nonmammalian (PMID 35146542)
- [azo rubin S affects amine metabolic process] which results in increased abundance of Sphingosine, in Embryo, Nonmammalian (PMID 35146542)
- azo rubin S affects amino acid metabolic process, in Embryo, Nonmammalian (PMID 35146542)
- [azo rubin S affects amino acid metabolic process] which affects the abundance of Tryptophan, in Embryo, Nonmammalian (PMID 35146542)
- [azo rubin S affects amino acid metabolic process] which results in decreased abundance of cysteinylcysteine, in Embryo, Nonmammalian (PMID 35146542)
- [azo rubin S affects amino acid metabolic process] which results in decreased abundance of Phenylalanine, in Embryo, Nonmammalian (PMID 35146542)
- [azo rubin S affects amino acid metabolic process] which results in increased abundance of Histidine, in Embryo, Nonmammalian (PMID 35146542)
- [azo rubin S affects amino acid metabolic process] which results in increased abundance of Methionine Sulfoximine, in Embryo, Nonmammalian (PMID 35146542)
- [azo rubin S affects amino acid metabolic process] which results in increased abundance of N-acetylhistidine, in Embryo, Nonmammalian (PMID 35146542)
- [azo rubin S co-treated with bisphenol A] results in increased apoptotic process, in Embryo, Nonmammalian (PMID 38992409)
- azo rubin S results in increased apoptotic process, in Embryo, Nonmammalian (PMID 35146542)
- [azo rubin S affects regulation of blood circulation] which results in decreased blood circulation, in Embryo, Nonmammalian (PMID 35146542)
- azo rubin S results in decreased blood circulation, in Embryo, Nonmammalian (PMID 35146542)
- azo rubin S affects carboxylic acid metabolic process, in Embryo, Nonmammalian (PMID 35146542)
- [azo rubin S affects carboxylic acid metabolic process] which results in decreased abundance of cyclohexanecarboxylic acid, in Embryo, Nonmammalian (PMID 35146542)
- [azo rubin S affects carboxylic acid metabolic process] which results in decreased abundance of phenylpyruvic acid, in Embryo, Nonmammalian (PMID 35146542)
- [azo rubin S affects carboxylic acid metabolic process] which results in increased abundance of cyclohexanecarboxylic acid, in Embryo, Nonmammalian (PMID 35146542)
- [azo rubin S affects carboxylic acid metabolic process] which results in increased abundance of phenylpyruvic acid, in Embryo, Nonmammalian (PMID 35146542)
- azo rubin S affects creatine metabolic process, in Embryo, Nonmammalian (PMID 35146542)
- [azo rubin S affects creatine metabolic process] which results in decreased abundance of Creatine, in Embryo, Nonmammalian (PMID 35146542)
- azo rubin S affects cytosine metabolic process, in Embryo, Nonmammalian (PMID 35146542)
- [azo rubin S affects cytosine metabolic process] which results in increased abundance of Flucytosine, in Embryo, Nonmammalian (PMID 35146542)
- [azo rubin S co-treated with bisphenol A] results in increased detection of oxidative stress, in Embryo, Nonmammalian (PMID 38992409)
- [[azo rubin S co-treated with bisphenol A] results in increased detection of oxidative stress] which results in increased abundance of Malondialdehyde, in Embryo, Nonmammalian (PMID 38992409)
- [[azo rubin S co-treated with bisphenol A] results in increased detection of oxidative stress] which results in increased abundance of Nitric Oxide, in Embryo, Nonmammalian (PMID 38992409)
- [azo rubin S co-treated with bisphenol A] affects developmental process, in Embryo, Nonmammalian (PMID 38992409)
- [[azo rubin S co-treated with bisphenol A] affects developmental process] which affects heart development, in Embryo, Nonmammalian, Heart (PMID 38992409)
- [[azo rubin S co-treated with bisphenol A] affects developmental process] which affects skeletal system development, in Embryo, Nonmammalian, Spine (PMID 38992409)
- [[azo rubin S co-treated with bisphenol A] affects developmental process] which affects skeletal system development, in Embryo, Nonmammalian, Tail (PMID 38992409)
- azo rubin S affects embryonic body morphogenesis, in Embryo, Nonmammalian (PMID 35146542)
- azo rubin S affects embryonic body morphogenesis, in Embryo, Nonmammalian, Spine (PMID 35146542)
- azo rubin S affects embryonic body morphogenesis, in Embryo, Nonmammalian, Tail (PMID 35146542)
- [azo rubin S affects embryonic body morphogenesis] which affects heart development, in Embryo, Nonmammalian, Heart (PMID 35146542)
- [azo rubin S affects embryonic body morphogenesis] which affects vitellogenesis, in Embryo, Nonmammalian, Yolk Sac (PMID 35146542)
- azo rubin S affects eye development, in Embryo, Nonmammalian, Eye (PMID 35146542)
- azo rubin S affects fatty acid metabolic process, in Embryo, Nonmammalian (PMID 35146542)
- [azo rubin S affects fatty acid metabolic process] which results in increased abundance of pelargonic acid, in Embryo, Nonmammalian (PMID 35146542)
- azo rubin S affects glutathione metabolic process, in Embryo, Nonmammalian (PMID 35146542)
- [azo rubin S affects glutathione metabolic process] which results in increased abundance of Glutathione Disulfide, in Embryo, Nonmammalian (PMID 35146542)
- [azo rubin S co-treated with bisphenol A] affects glutathione metabolic process, in Embryo, Nonmammalian (PMID 38992409)
- [[azo rubin S co-treated with bisphenol A] affects glutathione metabolic process] which results in decreased abundance of Glutathione, in Embryo, Nonmammalian (PMID 38992409)
- azo rubin S affects hatching, in Embryo, Nonmammalian (PMID 35146542)
- [azo rubin S co-treated with bisphenol A] results in decreased hatching, in Embryo, Nonmammalian (PMID 38992409)
- [[azo rubin S co-treated with bisphenol A] affects regulation of heart rate] which results in decreased heart contraction, in Embryo, Nonmammalian, Heart (PMID 38992409)
- azo rubin S affects heterocycle metabolic process, in Embryo, Nonmammalian (PMID 35146542)
- [azo rubin S affects heterocycle metabolic process] which affects the abundance of 3-amino-2-oxazolidinone, in Embryo, Nonmammalian (PMID 35146542)
- [azo rubin S co-treated with bisphenol A] results in decreased larval locomotory behavior, in Embryo, Nonmammalian (PMID 38992409)
- azo rubin S results in decreased larval locomotory behavior, in Embryo, Nonmammalian (PMID 35146542)
- azo rubin S results in increased lipid droplet formation, in Embryo, Nonmammalian (PMID 35146542)
- azo rubin S affects lipid metabolic process, in Embryo, Nonmammalian (PMID 35146542)
- [azo rubin S affects lipid metabolic process] which results in increased abundance of Dodecanol, in Embryo, Nonmammalian (PMID 35146542)
- [azo rubin S co-treated with bisphenol A] results in increased lipid oxidation, in Embryo, Nonmammalian (PMID 38992409)
- azo rubin S results in increased lipid oxidation, in Embryo, Nonmammalian (PMID 38992409)
- azo rubin S affects necrotic cell death, in Embryo, Nonmammalian, Neurons (PMID 35146542)
- azo rubin S affects nucleoside metabolic process, in Embryo, Nonmammalian (PMID 35146542)
- [azo rubin S affects nucleoside metabolic process] which results in increased abundance of 5'-methylthioadenosine, in Embryo, Nonmammalian (PMID 35146542)
- [azo rubin S affects nucleoside metabolic process] which results in increased abundance of Guanosine, in Embryo, Nonmammalian (PMID 35146542)
- azo rubin S results in increased reactive oxygen species metabolic process, in Embryo, Nonmammalian (PMID 35146542)
- [azo rubin S results in increased reactive oxygen species metabolic process] which results in increased abundance of Reactive Oxygen Species, in Embryo, Nonmammalian (PMID 35146542)
- azo rubin S affects regulation of blood circulation, in Embryo, Nonmammalian (PMID 35146542)
- [azo rubin S co-treated with bisphenol A] affects regulation of heart rate, in Embryo, Nonmammalian, Heart (PMID 38992409)
- [azo rubin S co-treated with bisphenol A] results in decreased superoxide dismutase activity, in Embryo, Nonmammalian (PMID 38992409)
- azo rubin S affects terpene metabolic process, in Embryo, Nonmammalian (PMID 35146542)
- [azo rubin S affects terpene metabolic process] which results in increased abundance of Phytol, in Embryo, Nonmammalian (PMID 35146542)
- [azo rubin S co-treated with bisphenol A] results in decreased thigmotaxis, in Embryo, Nonmammalian (PMID 38992409)
- azo rubin S affects ubiquinone metabolic process, in Embryo, Nonmammalian (PMID 35146542)
- [azo rubin S affects ubiquinone metabolic process] which results in decreased abundance of ubiquinol, in Embryo, Nonmammalian (PMID 35146542)
